nonaprenyl diphosphate biosynthesis II

Organisms with evidence: Arabidopsis thaliana
Source: MetaCyc

Reaction steps:
1. geranylgeranyl diphosphate + 5 isopentenyl diphosphate => all-trans-nonaprenyl diphosphate + 5 diphosphate (EC 2.5.1.85; RXN-11486)
   enzyme: geranylgeranyl-diphosphate all-trans-nonaprenyl diphosphate synthase [Arabidopsis thaliana], encoded by SPS2 (At1g17050); located in chloroplast
   enzyme: geranylgeranyl-diphosphate all-trans-nonaprenyl diphosphate synthase [Arabidopsis thaliana], encoded by SPS1 (At1g78510); located in endoplasmic reticulum

Genes (2): SPS2, SPS1

Identifier: PWY-6520
Synonyms: solanesyl diphosphate biosynthesis; solanesyl pyrophosphate biosynthesis
Pathway class: All-trans Polyprenyl Diphosphate Biosynthesis
Linked pathways: (2E,6E)-farnesyl diphosphate -> trans, trans-farnesyl diphosphate biosynthesis
Expected taxonomic range: Viridiplantae
